ModelSEED biochemistry: EC 4.2.3 (part 3 of 3)

300 reactions.

beta-chamigrene synthase (rxn24915): Farnesyldiphosphate => PPi + (+)-beta-Chamigrene. EC 4.2.3.78; KEGG R10598; MetaCyc RXN-8424; Rhea 30379, 30380, 30381, 30382; also called (2E,6E)-farnesyl diphosphate lyase (cyclizing, (+)-beta-chamigrene-forming)
thujopsene synthase (rxn24911): Farnesyldiphosphate <=> PPi + (+)-thujopsene. EC 4.2.3.79; KEGG R10599; MetaCyc RXN-8418; Rhea 30375, 30376, 30377, 30378; also called (2E,6E)-farnesyl diphosphate lyase (cyclizing, (+)-thujopsene-forming)
(2E,6E)-farnesyl-diphosphate diphosphate-lyase (alpha-longipinene-forming) (rxn25009): Farnesyldiphosphate <=> PPi + alpha-longipinene. EC 4.2.3.80; MetaCyc RXN-8572; Rhea 31439, 31440, 31441, 31442; also called alpha-longipinene synthase
trans-alpha-bergamotene synthase (rxn25039): Farnesyldiphosphate => PPi + (-)-exo-alpha-bergamotene. EC 4.2.3.81; KEGG R10732; MetaCyc RXN-8621; Rhea 31427, 31428, 31429, 31430; also called (2E,6E)-farnesyl diphosphate lyase (cyclizing, (-)-exo-alpha-bergamotene-forming); LaBERS (gene name); exo-alpha-bergamotene synthase
(2E,6E)-farnesyl diphosphate lyase (cyclizing, (+)-alpha-santalene-forming) (rxn22946): Farnesyldiphosphate => PPi + (+)-alpha-Santalene. EC 4.2.3.82; KEGG R10733; MetaCyc RXN-12493; also called alpha-santalene synthase
(2E,6E)-farnesyl diphosphate lyase (cyclizing, (-)-beta-santalene-forming) (rxn22947): Farnesyldiphosphate <=> PPi + beta-Santalene. EC 4.2.3.83; KEGG R10734; MetaCyc RXN-12494, RXN-12517; Rhea 31431, 31432, 31433, 31434; also called beta-santalene synthase
(2E,6E)-farnesyl-diphosphate diphosphate-lyase (10-epi-gamma-eudesmol-forming) (rxn16631): H2O + Farnesyldiphosphate => PPi + 10-epi-gamma-Eudesmol. EC 4.2.3.84; KEGG R09789; MetaCyc RXN-10637; Rhea 30947, 30948, 30949, 30950; also called 10-epi-gamma-eudesmol synthase
(2E,6E)-farnesyl-diphosphate diphosphate-lyase (alpha-eudesmol-forming) (rxn16630): H2O + Farnesyldiphosphate => PPi + alpha-Eudesmol. EC 4.2.3.85; KEGG R09788; MetaCyc RXN-10635; Rhea 30951, 30952, 30953, 30954; also called alpha-eudesmol synthase
(2E,6E)-farnesyl-diphosphate diphosphate-lyase (7-epi-alpha-selinene-forming) (rxn16724): Farnesyldiphosphate => PPi + 7-epi-alpha-Selinene. EC 4.2.3.86; KEGG R09886; MetaCyc RXN-8609; Rhea 30383, 30384, 30385, 30386; also called 7-epi-alpha-selinene synthase
(2E,6E)-farnesyl-diphosphate diphosphate-lyase (cyclizing, alpha-guaiene-forming) (rxn16725): Farnesyldiphosphate => PPi + alpha-Guaiene. EC 4.2.3.87; KEGG R09887; MetaCyc RXN-8556; Rhea 31807, 31808, 31809, 31810; also called (2Z,6E)-farnesyl-diphosphate diphosphate-lyase (cyclizing, alpha-guaiene-forming); PatTps177 (gene name); alpha-guaiene synthase
(2E,6E)-farnesyl-diphosphate diphosphate-lyase (viridiflorene-forming) (rxn16726): Farnesyldiphosphate => PPi + Viridiflorene. EC 4.2.3.88; KEGG R09888; MetaCyc RXN-12823; Rhea 31811, 31812, 31813, 31814; also called TPS31; viridiflorene synthase
(2E,6E)-farnesyl-diphosphate diphosphate-lyase [cyclizing, (+)-beta-caryophyllene-forming] (rxn16727): Farnesyldiphosphate => PPi + (+)-beta-Caryophyllene. EC 4.2.3.89; KEGG R09889; MetaCyc RXN-12774; Rhea 31815, 31816, 31817, 31818; also called (+)-beta-caryophyllene synthase; (2Z,6E)-farnesyl-diphosphate diphosphate-lyase [cyclizing, (+)-beta-caryophyllene-forming]; GcoA
(2E,6E)-farnesyl-diphosphate diphosphate-lyase (cyclizing, 5-epi-alpha-selinene-forming) (rxn16728): Farnesyldiphosphate => PPi + 5-epi-alpha-Selinene. EC 4.2.3.90; KEGG R09890; MetaCyc RXN-12824; Rhea 31819, 31820, 31821, 31822; also called (2Z,6E)-farnesyl-diphosphate diphosphate-lyase (cyclizing, 5-epi-alpha-selinene-forming); 5-epi-alpha-selinene synthase; 8a-epi-alpha-selinene synthase; NP1
(2E,6E)-farnesyl-diphosphate diphosphate-lyase (cyclizing, cubebol-forming) (rxn16729): H2O + Farnesyldiphosphate <=> PPi + Cubebol. EC 4.2.3.91; KEGG R09891; MetaCyc RXN-12829; Rhea 31823, 31824, 31825, 31826; also called Cop4; cubebol hydrolase (cyclizing, cubebol-forming); cubebol synthase
(2E,6E)-farnesyl-diphosphate diphosphate-lyase [(+)-gamma-cadinene-forming] (rxn16730): Farnesyldiphosphate => PPi + (+)-gamma-Cadinene. EC 4.2.3.92; KEGG R09892; MetaCyc RXN-8588; Rhea 31827, 31828, 31829, 31830; also called (+)-gamma-cadinene synthase
(2E,6E)-farnesyl-diphosphate diphosphate-lyase (cyclizing, delta-guaiene-forming) (rxn16731): Farnesyldiphosphate => PPi + delta-Guaiene. EC 4.2.3.93; KEGG R09893; MetaCyc RXN-12822; Rhea 31831, 31832, 31833, 31834; also called alpha-bulnesene synthase; delta-guaiene synthase
(2E,6E)-farnesyl-diphosphate diphosphate-lyase (cyclizing, gamma-curcumene-forming) (rxn16732): Farnesyldiphosphate => PPi + gamma-Curcumene. EC 4.2.3.94; KEGG R09894; MetaCyc RXN-10599; Rhea 32031, 32032, 32033, 32034; also called gamma-curcumene synthase
(2E,6E)-farnesyl-diphosphate diphosphate-lyase [cyclizing, (-)-alpha-cuprenene-forming] (rxn16733): Farnesyldiphosphate => PPi + (-)-alpha-Cuprenene. EC 4.2.3.95; KEGG R09895; MetaCyc RXN-8426; Rhea 32027, 32028, 32029, 32030; also called (-)-alpha-cuprenene synthase
(2E,6E)-farnesyl-diphosphate diphosphate-lyase (cyclizing, avermitilol-forming) (rxn16734): H2O + Farnesyldiphosphate => PPi + Avermitilol. EC 4.2.3.96; KEGG R09896; MetaCyc RXN-12831; Rhea 32023, 32024, 32025, 32026; also called avermitilol synthase
(2E,6E)-farnesyl-diphosphate diphosphate-lyase [cyclizing, (-)-delta-cadinene-forming] (rxn16735): Farnesyldiphosphate => PPi + (-)-delta-Cadinene. EC 4.2.3.97; KEGG R09897; MetaCyc RXN-12832; Rhea 32015, 32016, 32017, 32018; also called (-)-delta-cadinene synthase
(2E,6E)-farnesyl-diphosphate diphosphate-lyase [cyclizing, (+)-T-muurolol-forming] (rxn16736): H2O + Farnesyldiphosphate => PPi + (+)-T-Muurolol. EC 4.2.3.98; KEGG R09898; MetaCyc RXN-12833; Rhea 32011, 32012, 32013, 32014; also called (+)-T-muurolol synthase
9alpha-copalyl-diphosphate diphosphate-lyase [(12E)-9alpha-labda-8(17),12,14-triene-forming] (rxn16737): syn-Copalyl diphosphate => PPi + (12E)-9alpha-Labda-8(17),12,14-triene. EC 4.2.3.99; KEGG R09899; MetaCyc RXN-12834; Rhea 32151, 32152, 32153, 32154; also called labdatriene synthase
(2E,6E)-farnesyl-diphosphate diphosphate-lyase (bicyclogermacrene-forming) (rxn16738): Farnesyldiphosphate => PPi + Bicyclogermacrene. EC 4.2.3.100; KEGG R09900; MetaCyc RXN-12836; Rhea 31999, 32000, 32001, 32002; also called bicyclogermacrene synthase
(2E,6E)-farnesyl-diphosphate diphosphate-lyase (7-epi-sesquithujene-forming) (rxn16739): Farnesyldiphosphate => PPi + 7-epi-Sesquithujene. EC 4.2.3.101, 4.2.3.102; KEGG R09901; MetaCyc RXN-12838; Rhea 31995, 31996, 31997, 31998; also called sesquithujene synthase
(2E,6E)-farnesyl-diphosphate diphosphate-lyase (sesquithujene-forming) (rxn16740): Farnesyldiphosphate => PPi + Sesquithujene. EC 4.2.3.101, 4.2.3.102; KEGG R09902; MetaCyc RXN-12837; Rhea 31991, 31992, 31993, 31994; also called 7-epi-sesquithujene synthase
ent-copalyl-diphosphate diphosphate-lyase (cyclizing, ent-isokaurene-forming) (rxn16741): Copalyl diphosphate <=> PPi + ent-Isokaurene. EC 4.2.3.103; KEGG R09903; MetaCyc RXN-12593; Rhea 25759, 25760, 25761, 25762; also called ent-isokaurene synthase
geranyl-diphosphate diphosphate-lyase (cyclizing; tricyclene-forming) (rxn16808): Geranyldiphosphate <=> PPi + Tricyclene. EC 4.2.3.105; KEGG R09961; MetaCyc RXN-5121; Rhea 32687, 32688, 32689, 32690; also called geranyl-diphosphate diphosphate-lyase (cyclizing; tricyclene-forming); tricyclene synthase
geranyl-diphosphate diphosphate-lyase [cyclizing, (+)-car-3-ene-forming] (rxn16810): Geranyldiphosphate => PPi + (+)-3-Carene. EC 4.2.3.107; KEGG R09963; MetaCyc RXN-8565; Rhea 32539, 32540, 32541, 32542; also called (+)-3-carene; (+)-car-3-ene synthase
geranyl-diphosphate diphosphate-lyase (cyclizing, 1,8-cineole-forming) (rxn16811): H2O + Geranyldiphosphate <=> PPi + 1,8-Cineol. EC 4.2.3.108; KEGG R09964; MetaCyc RXN-12980; Rhea 32543, 32544, 32545, 32546; also called 1,8-cineole synthase
geranyl-diphosphate diphosphate-lyase [cyclizing, (-)-sabinene-forming] (rxn16812): Geranyldiphosphate => PPi + (-)-Sabinene. EC 4.2.3.109; KEGG R09965; MetaCyc RXN-12981; Rhea 25508, 25509, 25510, 25511; also called (-)-sabinene synthase
geranyl-diphosphate diphosphate-lyase [cyclizing, (+)-sabinene-forming] (rxn16813): Geranyldiphosphate => PPi + (+)-Sabinene. EC 4.2.3.110; KEGG R09966; MetaCyc RXN-12982; Rhea 32547, 32548, 32549, 32550; also called (+)-sabinene synthase
(-)-alpha-terpineol synthase (rxn20209): H2O + Geranyldiphosphate => PPi + (L)-alpha-Terpineol. EC 4.2.3.111; KEGG R06421; MetaCyc RXN-5101; Rhea 32551, 32552, 32553, 32554; also called geranyl-diphosphate diphosphate-lyase [cyclizing, (-)-alpha-terpineol-forming]
geranyl-diphosphate diphosphate-lyase [cyclizing, (+)-alpha-terpineol-forming] (rxn16814): H2O + Geranyldiphosphate => PPi + (R)-(+)-alpha-Terpineol. EC 4.2.3.112; KEGG R09968; MetaCyc RXN-12983; Rhea 32555, 32556, 32557, 32558; also called (+)-alpha-terpineol synthase
geranyl-diphosphate diphosphate-lyase (cyclizing, terpinolene-forming) (rxn01472): Geranyldiphosphate => PPi + Terpinolene. EC 4.2.3.113; KEGG R02010; MetaCyc RXN-5108; Rhea 25500, 25501, 25502, 25503; also called terpinolene synthase
geranyl-diphosphate diphosphate-lyase (cyclizing, gamma-terpinene-forming) (rxn16815): Geranyldiphosphate => PPi + gamma-Terpinene. EC 4.2.3.114; KEGG R09969; MetaCyc RXN-8547; Rhea 32559, 32560, 32561, 32562; also called gamma-terpinene synthase
geranyl-diphosphate diphosphate-lyase (cyclizing, alpha-terpinene-forming) (rxn16816): Geranyldiphosphate => PPi + alpha-Terpinene. EC 4.2.3.115; KEGG R09970; MetaCyc RXN-8546; Rhea 32563, 32564, 32565, 32566; also called alpha-terpinene synthase
geranyl-diphosphate diphosphate-lyase [cyclizing, (+)-camphene-forming] (rxn16817): Geranyldiphosphate <=> PPi + (+)-Camphene. EC 4.2.3.116; KEGG R09971; MetaCyc RXN-8576; Rhea 32567, 32568, 32569, 32570; also called (+)-camphene synthase
geranyl-diphosphate diphosphate-lyase [cyclizing, (-)-camphene-forming] (rxn16818): Geranyldiphosphate <=> PPi + (-)-Comphene. EC 4.2.3.117; KEGG R09972; MetaCyc RXN-5142; Rhea 25484, 25485, 25486, 25487; also called (-)-camphene synthase
(E)-2-methylgeranyl-diphosphate diphosphate-lyase (cyclizing, 2-methylisoborneol-forming) (rxn16819): H2O + (E)-2-Methylgeranyl diphosphate => PPi + 2-Methylisoborneol. EC 4.2.3.118; KEGG R09973; MetaCyc RXN-12976; also called 2-methylisoborneol synthase
geranyl-diphosphate diphosphate-lyase [cyclizing, (-)-alpha-pinene-forming] (rxn04018): Geranyldiphosphate => PPi + alpha-Pinene. EC 4.2.3.119; KEGG R05765; MetaCyc RXN-5106; Rhea 25488, 25489, 25490, 25491; also called (-)-(1S,5S)-pinene synthase; (-)-alpha-pinene synthase; beta-geraniolene synthase; geranyl-diphosphate diphosphate-lyase (cyclizing, pinene-forming)
geranyl-diphosphate diphosphate-lyase [cyclizing, (-)-beta-pinene-forming] (rxn04019): Geranyldiphosphate => PPi + beta-Pinene. EC 4.2.3.120; KEGG R05766; MetaCyc RXN-5107; Rhea 25496, 25497, 25498, 25499; also called (-)-(1S,5S)-pinene synthase; (-)-beta-pinene synthase; beta-geraniolene synthase; geranyl-diphosphate diphosphate-lyase (cyclizing, pinene-forming)
geranyl-diphosphate diphosphate-lyase [cyclizing, (+)-alpha-pinene-forming] (rxn16820): Geranyldiphosphate => PPi + (+)-alpha-Pinene. EC 4.2.3.121; KEGG R09974; MetaCyc RXN-8563; Rhea 32575, 32576, 32577, 32578; also called (+)-alpha-pinene synthase
geranyl-diphosphate diphosphate-lyase [(+)-beta-pinene-forming] (rxn16821): Geranyldiphosphate => PPi + (+)-beta-Pinene. EC 4.2.3.122; KEGG R09975; MetaCyc RXN-8564; Rhea 32579, 32580, 32581, 32582; also called (+)-beta-pinene synthase
(2E,6E)-farnesyl diphosphate diphosphate-lyase (cyclizing, beta-sesquiphellandrene-forming) (rxn16822): Farnesyldiphosphate => PPi + beta-Sesquiphellandrene. EC 4.2.3.123; KEGG R09976; MetaCyc RXN-8430; Rhea 32699, 32700, 32701, 32702; also called beta-sesquiphellandrene synthase
(2E,6E)-farnesyl-diphosphate diphosphate-lyase (cyclizing, (+)-sativene-forming) (rxn39965): Farnesyldiphosphate <=> PPi + (+)-Sativene. EC 4.2.3.129; KEGG R10008
ent-copalyl-diphosphate diphosphate-lyase [ent-abieta-8(14),12-diene-forming] (rxn39684): Copalyl diphosphate => PPi + Neoabietadiene. EC 4.2.3.132; KEGG R06303; MetaCyc RXN-8512; Rhea 33987, 33988, 33989, 33990
(5R)-5-phosphonooxy-L-lysine phosphate-lyase (deaminating; (S)-2-amino-6-oxohexanoate-forming) (rxn40116): H2O + 5-Phosphonooxy-L-lysine => Phosphate + NH3 + Allysine. EC 4.2.3.134; dG'0 -10.0 +/- 0.6 kcal/mol (eQuilibrator); KEGG R10270; MetaCyc RXN-13609; Rhea 34091, 34092, 34093, 34094; also called (5R)-5-phosphonooxy-L-lysine phosphate-lyase (deaminating; (S)-2-amino-6-oxohexanoate-forming)
(2E,6E)-farnesyl-diphosphate diphosphate-lyase (cyclizing, Delta6-protoilludene-forming) (rxn40117): Farnesyldiphosphate => PPi + Delta6-Protoilludene. EC 4.2.3.135; KEGG R10271; MetaCyc RXN-13761; Rhea 34695, 34696, 34697, 34698
(2E,6E)-farnesyl-diphosphate diphosphate-lyase (cyclizing, (-)-alpha-isocomene-forming) (rxn40118): Farnesyldiphosphate <=> PPi + (-)-alpha-Isocomene. EC 4.2.3.136; KEGG R10272; Rhea 34699, 34700, 34701, 34702
alpha-isocumene synthase (rxn45188): Farnesyldiphosphate <=> PPi + (-)-alpha-isocomene. EC 4.2.3.136; MetaCyc RXN-13762
(2E,6E)-farnesyl-diphosphate diphosphate-lyase (cyclizing, (E)-2-epi-beta-caryophyllene-forming) (rxn40119): Farnesyldiphosphate => PPi + (E)-2-epi-beta-Caryophyllene. EC 4.2.3.137; KEGG R10273; MetaCyc RXN-13763; Rhea 34703, 34704, 34705, 34706
(2E,6E)-farnesyl-diphosphate diphosphate-lyase (cyclizing, (+)-epi-alpha-bisabolol-forming) (rxn40120): H2O + Farnesyldiphosphate => PPi + epi-alpha-bisabolol. EC 4.2.3.138; KEGG R10274; MetaCyc RXN-13764; Rhea 34503, 34504, 34505, 34506
(2E,6E)-farnesyl-diphosphate diphosphate-lyase (cyclizing, valerena-4,7(11)-diene-forming) (rxn40121): Farnesyldiphosphate => PPi + Valerena-4,7(11)-diene. EC 4.2.3.139; KEGG R10275; MetaCyc RXN-13769; Rhea 34467, 34468, 34469, 34470
(13E)-8alpha-hydroxylabd-13-en-15-yl-diphosphate diphosphate-lyase (cis-abienol forming) (rxn40122): (13E)-8alpha-hydroxylabda-13-en-15-yl diphosphate => PPi + cis-Abienol. EC 4.2.3.140; KEGG R10276; MetaCyc RXN-13770; Rhea 34463, 34464, 34465, 34466; also called copal-8-ol-diphosphate diphosphate-lyase (cis-abienol forming)
(13E)-8alpha-hydroxylabd-13-en-15-yl-diphosphate-lyase (sclareol forming) (rxn40098): H2O + (13E)-8alpha-hydroxylabda-13-en-15-yl diphosphate => PPi + Sclareol. EC 4.2.3.141; KEGG R10241; MetaCyc RXN-9454; Rhea 34459, 34460, 34461, 34462; also called copal-8-ol-diphosphate diphosphate-lyase (sclareol-forming)
(2Z,6Z)-farnesyl-diphosphate diphosphate-lyase (cyclizing; 7-epizingiberene-forming) (rxn40126): (2Z,6Z)-Farnesyl diphosphate => PPi + 7-Epizingiberene. EC 4.2.3.142; KEGG R10284; also called (2Z,6Z)-farnesyl-diphosphate diphosphate-lyase (cyclizing; 7-epizingiberene-forming)
unnamed reaction (rxn46618): (2Z,6Z)-Farnesyl diphosphate => PPi + (5R)-2-methyl-5-[(2R)-6-methylhept-5-en-2-yl]cyclohexa-1,3-diene. EC 4.2.3.142; MetaCyc RXN-14015
(2E,6E)-farnesyl-diphosphate diphosphate-lyase (kunzeaol forming) (rxn40278): H2O + Farnesyldiphosphate => PPi + Kunzeaol. EC 4.2.3.143; KEGG R10493; MetaCyc RXN-14375; Rhea 36063, 36064, 36065, 36066
(E,E)-geranyllinalool synthase (rxn20915): H2O + Geranylgeranyl diphosphate => PPi + (E,E)-geranyllinalool. EC 4.2.3.144; KEGG R10533; MetaCyc RXN-10441; Rhea 38155, 38156, 38157, 38158; also called geranylgeranyl-diphosphate diphosphate-lyase [(E,E)-geranyllinalool-forming]
unnamed reaction (rxn41162): H2O + pendp => PPi + Ophiobolene. EC 4.2.3.145; MetaCyc RXN-15427; Rhea 41552, 41553, 41554, 41555
unnamed reaction (rxn44832): H2O + Geranylgeranyl diphosphate => PPi + cyclooctat-9-en-7-ol. EC 4.2.3.146; MetaCyc RXN-15429
Copalyl-diphosphate diphosphate-lyase (cyclizing) (rxn39681): Copalyl diphosphate => PPi + Pimaradiene. EC 4.2.3.147; KEGG R06299; MetaCyc RXN-15704; Rhea 42984, 42985, 42986, 42987
unnamed reaction (rxn45676): Geranylgeranyl diphosphate => PPi + (1E,5E,9E)-1,5,9-trimethyl-12-(propan-2-ylidene)cyclotetradeca-1,5,9-triene. EC 4.2.3.148; MetaCyc RXN-15705
unnamed reaction (rxn43862): H2O + Geranylgeranyl diphosphate => PPi + (R)-nephthenol. EC 4.2.3.149; MetaCyc RXN-15706
unnamed reaction (rxn40914): Geranylgeranyl diphosphate => PPi + (1Z,5Z,9E,12R)-1,5,9-trimethyl-12-(prop-1-en-2-yl)cyclotetradeca-1,5,9-triene. EC 4.2.3.150; MetaCyc RXN-15707
unnamed reaction (rxn47334): H2O + Geranylgeranyl diphosphate => PPi + (1S,4E,8E,12E)-2,2,5,9,13-pentamethylcyclopentadeca-4,8,12-trien-1-ol. EC 4.2.3.151; MetaCyc RXN-15708; Rhea 43000, 43001, 43002, 43003
unnamed reaction (rxn48535): alpha-D-sedoheptulopyranose 7-phosphate => Phosphate + 2-epi-5-epi-valiolone. EC 4.2.3.152; MetaCyc RXN-9140
unnamed reaction (rxn43971): 2 Glyceraldehyde3-phosphate => 2 H2O + Phosphate + 2-furaldehyde phosphate. EC 4.2.3.153; MetaCyc RXN-15946; Rhea 43536, 43537, 43538, 43539
unnamed reaction (rxn42343): alpha-D-sedoheptulopyranose 7-phosphate => H2O + Phosphate + H+ + (5R)-2,3,5-trihydroxy-5-(hydroxymethyl)cyclohex-2-en-1-one. EC 4.2.3.154; MetaCyc RXN-17372
unnamed reaction (rxn42096): Sedoheptulose7-phosphate => Phosphate + (2S,3S,4S,5S)-2,3,4,5-tetrahydroxy-5-(hydroxymethyl)cyclohexan-1-one. EC 4.2.3.155; MetaCyc RXN-17373; Rhea 49564, 49565, 49566, 49567
unnamed reaction (rxn45829): H2O + Presqualene diphosphate <=> PPi + hydroxysqualene. EC 4.2.3.156; MetaCyc RXN-17129
unnamed reaction (rxn42047): H2O + Farnesyldiphosphate => PPi + (+)-isoafricanol. EC 4.2.3.157; MetaCyc RXN-18784; Rhea 53616, 53617, 53618, 53619
unnamed reaction (rxn40538): Geranylgeranyl diphosphate => PPi + (-)-spiroviolene. EC 4.2.3.158; MetaCyc RXN-18785
unnamed reaction (rxn46561): Geranylgeranyl diphosphate <=> PPi + tsukubadiene. EC 4.2.3.159; MetaCyc RXN-18786; Rhea 53624, 53625, 53626, 53627
unnamed reaction (rxn45325): Farnesyldiphosphate => PPi + (2S,3R,6S,9S)-(-)-protoillud-7-ene. EC 4.2.3.160; MetaCyc RXN-18787; Rhea 53628, 53629, 53630, 53631
unnamed reaction (rxn47170): Farnesyldiphosphate => PPi + (3S)-(+)-asterisca-2(9),6-diene. EC 4.2.3.161; MetaCyc RXN-18788; Rhea 53632, 53633, 53634, 53635
unnamed reaction (rxn44170): H2O + Farnesyldiphosphate <=> PPi + (+)-corvol ether B. EC 4.2.3.163; MetaCyc RXN-18790; Rhea 53644, 53645, 53646, 53647
unnamed reaction (rxn47671): Farnesyldiphosphate => PPi + (1R,4R,5S)-(-)-guaia-6,10(14)-diene. EC 4.2.3.165; MetaCyc RXN-18792; Rhea 53668, 53669, 53670, 53671
unnamed reaction (rxn46663): H2O + Farnesyldiphosphate => PPi + (+)-(1(10)E,4E,6S,7R)-germacradien-6-ol. EC 4.2.3.166; MetaCyc RXN-18793; Rhea 12192, 12193, 12194, 12195
unnamed reaction (rxn45771): H2O + Geranylgeranyl diphosphate <=> PPi + (3E,7E)-dolabella-3,7-dien-18-ol. EC 4.2.3.167; MetaCyc RXN-18811; Rhea 16345, 16346, 16347, 16348
unnamed reaction (rxn47937): Geranylgeranyl diphosphate => PPi + (3E,7E)-dolathalia-3,7,11-triene. EC 4.2.3.168; MetaCyc RXN-18812; Rhea 54040, 54041, 54042, 54043
unnamed reaction (rxn40676): H2O + Farnesyldiphosphate => PPi + 7-epi-alpha-eudesmol. EC 4.2.3.169; MetaCyc RXN-18823; Rhea 54044, 54045, 54046, 54047
unnamed reaction (rxn42812): H2O + Farnesyldiphosphate <=> PPi + 4-epi-cubebol. EC 4.2.3.170; MetaCyc RXN-18824; Rhea 54048, 54049, 54050, 54051
unnamed reaction (rxn46221): H2O + Farnesyldiphosphate <=> PPi + (+)-corvol ether A. EC 4.2.3.171; MetaCyc RXN-18825; Rhea 53648, 53649, 53650, 53651
unnamed reaction (rxn48517): H2O + Farnesyldiphosphate => PPi + 10-epi-juneol. EC 4.2.3.172; MetaCyc RXN-18826; Rhea 14485, 14486, 14487, 14488
unnamed reaction (rxn41817): H2O + Farnesyldiphosphate => PPi + 10beta-cadin-4-en-10-ol. EC 4.2.3.173; MetaCyc RXN-18827; Rhea 54052, 54053, 54054, 54055
unnamed reaction (rxn41014): H2O + Farnesyldiphosphate => PPi + (+)-hedycaryol. EC 4.2.3.174; MetaCyc RXN-18832
unnamed reaction (rxn41903): H2O + Farnesyldiphosphate <=> PPi + 10-epi-cubebol. EC 4.2.3.175; MetaCyc RXN-18854; Rhea 54064, 54065, 54066, 54067
unnamed reaction (rxn47785): H2O + pendp => PPi + sesterfisherol. EC 4.2.3.176; MetaCyc RXN-18855; Rhea 54068, 54069, 54070, 54071
unnamed reaction (rxn40698): Geranyldiphosphate => PPi + beta-thujene. EC 4.2.3.177; MetaCyc RXN-18863; Rhea 54072, 54073, 54074, 54075
unnamed reaction (rxn45999): pendp <=> PPi + stellata-2,6,19-triene. EC 4.2.3.178; MetaCyc RXN-17161; Rhea 54076, 54077, 54078, 54079
unnamed reaction (rxn44126): Farnesyldiphosphate => PPi + guaia-4,6-diene. EC 4.2.3.179; MetaCyc RXN-18864; Rhea 54108, 54109, 54110, 54111
unnamed reaction (rxn45000): Geranylgeranyl diphosphate => PPi + (1RS,3aSR,8aRS)-3a,6-dimethyl-1-(6-methylhepta-2,5-dien-2-yl)-1,2,3,3a,4,7,8,8a-octahydrohydroazulene. EC 4.2.3.180; MetaCyc RXN-18885
unnamed reaction (rxn41432): Farnesyldiphosphate => PPi + selina-4(15),7(11)-diene. EC 4.2.3.181; MetaCyc RXN-18886; Rhea 54112, 54113, 54114, 54115
unnamed reaction (rxn42695): H2O + Farnesyldiphosphate => PPi + (+)-(2S,3R,9R)-pristinol. EC 4.2.3.182; MetaCyc RXN-18887; Rhea 54372, 54373, 54374, 54375
unnamed reaction (rxn45892): H2O + Copalyl diphosphate => PPi + nezukol. EC 4.2.3.183; MetaCyc RXN-18888; Rhea 54376, 54377, 54378, 54379
unnamed reaction (rxn47338): H2O + Farnesyldiphosphate => PPi + 5-hydroxy-alpha-gurjunene. EC 4.2.3.184; MetaCyc RXN-18889; Rhea 54380, 54381, 54382, 54383
unnamed reaction (rxn43356): Copalyl diphosphate <=> PPi + ent-atiserene. EC 4.2.3.185; MetaCyc RXN-18890
unnamed reaction (rxn42001): ent-8alpha-hydroxylabd-13-en-15-yl diphosphate => PPi + (13R)-ent-8,13-epoxylabd-14-ene. EC 4.2.3.186; MetaCyc RXN-18892
unnamed reaction (rxn47972): H2O + Farnesyldiphosphate => PPi + (-)-hedycaryol. EC 4.2.3.187; MetaCyc RXN-18944
unnamed reaction (rxn41781): pendp => PPi + beta-geranylfarnesene. EC 4.2.3.188; MetaCyc RXN-18978; Rhea 54500, 54501, 54502, 54503
unnamed reaction (rxn46445): (13E)-9xi-hydroxy-8a-labda-13-en-15-yl diphosphate => PPi + 9,13-epoxylabda-14-ene. EC 4.2.3.189; MetaCyc RXN-18976
RXN-11774.c (rxn22128): (13E)-8alpha-hydroxylabda-13-en-15-yl diphosphate => PPi + manoyl oxide. EC 4.2.3.190; MetaCyc RXN-11774
unnamed reaction (rxn43221): Geranylgeranyl diphosphate => PPi + cycloaraneosene. EC 4.2.3.191; MetaCyc RXN-18981; Rhea 54520, 54521, 54522, 54523
unnamed reaction (rxn47702): (13E)-labda-7,13-dien-15-yl diphosphate => PPi + labda-7,13(16),14-triene. EC 4.2.3.192; MetaCyc RXN-18983; Rhea 54636, 54637, 54638, 54639
unnamed reaction (rxn46392): Copalyl diphosphate => PPi + (12E)-labda-8(17),12,14-triene. EC 4.2.3.193; MetaCyc RXN-18984; Rhea 54640, 54641, 54642, 54643
unnamed reaction (rxn48319): Geranylgeranyl diphosphate => PPi + rhizathalene A. EC 4.2.3.195; MetaCyc RXN-19235; Rhea 55216, 55217, 55218, 55219